Compound: Gastrin-releasing peptide
KEGG compound C16115
Also called: GRP

[Properties]
* Sequence: Val Pro Leu Pro Ala Gly Gly Gly Thr Val Leu Thr Lys Met Tyr Pro Arg Gly Asn His Trp Ala Val Gly His Leu Met-NH2
* Type: Peptide
* Organism: Homo sapiens

[Classification]
* Compounds with biological roles > Hormones and transmitters > Peptide hormones > Gastrin-releasing peptide
* Bioactive peptides > Neuropeptides > Feeding-related peptide

[Cross-references]
* PubChem: 47205425
* NIKKAJI: J362.175H
